Pathway: pyridoxal 5'-phosphate salvage
Organism: Granulibacter bethesdensis (strain ATCC BAA-1260 / CGDNIH1)

Class: Cofactor metabolism

Sub-pathway: pyridoxal 5'-phosphate from pyridoxal
Step 1 of 1: Pyridoxal kinase PdxY, gene pdxY (GbCGDNIH1_1354), UniProt Q0BSF0, EC 2.7.1.35
  pyridoxal + ATP = pyridoxal 5'-phosphate + ADP + H(+) [RHEA:10224]
  Cofactors: Mg(2+)
  Function: Pyridoxal kinase involved in the salvage pathway of pyridoxal 5'-phosphate (PLP). Catalyzes the phosphorylation of pyridoxal to PLP.
  Evidence for the pathway: by sequence model

Sub-pathway: pyridoxal 5'-phosphate from pyridoxamine 5'-phosphate
Step 1 of 1: Pyridoxine/pyridoxamine 5'-phosphate oxidase, gene pdxH (GbCGDNIH1_0226), UniProt Q0BVM8, EC 1.4.3.5
  pyridoxamine 5'-phosphate + O2 + H2O = pyridoxal 5'-phosphate + H2O2 + NH4(+) [RHEA:15817]
  pyridoxine 5'-phosphate + O2 = pyridoxal 5'-phosphate + H2O2 [RHEA:15149]
  Cofactors: FMN
  Function: Catalyzes the oxidation of either pyridoxine 5'-phosphate (PNP) or pyridoxamine 5'-phosphate (PMP) into pyridoxal 5'-phosphate (PLP).
  Evidence for the pathway: by sequence model

Sub-pathway: pyridoxal 5'-phosphate from pyridoxine 5'-phosphate
Step 1 of 1: Pyridoxine/pyridoxamine 5'-phosphate oxidase, gene pdxH (GbCGDNIH1_0226), UniProt Q0BVM8, EC 1.4.3.5
  pyridoxamine 5'-phosphate + O2 + H2O = pyridoxal 5'-phosphate + H2O2 + NH4(+) [RHEA:15817]
  pyridoxine 5'-phosphate + O2 = pyridoxal 5'-phosphate + H2O2 [RHEA:15149]
  Cofactors: FMN
  Function: Catalyzes the oxidation of either pyridoxine 5'-phosphate (PNP) or pyridoxamine 5'-phosphate (PMP) into pyridoxal 5'-phosphate (PLP).
  Evidence for the pathway: by sequence model
